ditrans,dicis-pentaprenyl-diphosphate:isopentenyl-diphosphate pentaprenylcistransferase
KEGG reaction R08749

## Equation
di-trans,poly-cis-Pentaprenyl diphosphate + Isopentenyl diphosphate <=> di-trans,poly-cis-Hexaprenyl diphosphate + Diphosphate

## Compounds
* Diphosphate (C00013, H4P2O7)
* Isopentenyl diphosphate (C00129, C5H12O7P2)
* di-trans,poly-cis-Hexaprenyl diphosphate (C17434, C30H52O7P2)
* di-trans,poly-cis-Pentaprenyl diphosphate (C17435, C25H44O7P2)

## Substrate-product pairs
* Isopentenyl diphosphate / di-trans,poly-cis-Hexaprenyl diphosphate (RC00279)

## Enzymes
* (EC 2.5.1.-)
